One subsystem of iWFL_1372, a genome-scale metabolic model of Escherichia coli W: 9 reactions and 10 genes.

reaction | equation | compartment | EC | gene rule | PMID
Glycolaldehyde dehydrogenase | Glycolaldehyde + H2O + NAD+ → Glycolate + 2 H+ + NADH | cytosol | 1.2.1.21 | aldA | -
Aminomethyltransferase | 5-Formyltetrahydrofolate + H+ → H2O + 5,10-Methenyltetrahydrofolate | cytosol | 2.1.2.10 | ygfA | -
Methenyltetrahydrofolate cyclohydrolase | H2O + 5,10-Methenyltetrahydrofolate ⇌ 10-Formyltetrahydrofolate + H+ | cytosol | 3.5.4.9, 1.5.1.15 | folD | -
Formyltetrahydrofolate deformylase | 10-Formyltetrahydrofolate + H2O → Formate + H+ + 5,6,7,8-Tetrahydrofolate | cytosol | 3.5.1.10 | purU | -
Formate-tetrahydrofolate ligase | ATP + Formate + 5,6,7,8-Tetrahydrofolate → 10-Formyltetrahydrofolate + ADP + Phosphate | cytosol | 6.3.4.3 | - | -
Glycine Cleavage System | Glycine + NAD+ + 5,6,7,8-Tetrahydrofolate → CO2 + 5,10-Methylenetetrahydrofolate + NADH + Ammonium | cytosol | 1.4.4.2, 1.8.1.4, 2.1.2.10 | gcvH and gcvP and gcvT and lpd | -
Methylenetetrahydrofolate dehydrogenase (NADP) | 5,10-Methylenetetrahydrofolate + NADP+ ⇌ 5,10-Methenyltetrahydrofolate + NADPH | cytosol | 1.5.1.5 | folD | -
Tetrahydrofolate aminomethyltransferase | H2O + 5,10-Methenyltetrahydrofolate → 5-Formyltetrahydrofolate + H+ | cytosol | 2.1.2.10 | glyA | -
5,10-methylenetetrahydrofolate reductase (NADH) | 2 H+ + 5,10-Methylenetetrahydrofolate + NADH → 5-Methyltetrahydrofolate + NAD+ | cytosol | 1.5.1.20 | metF | -

Subsystem: Folate Metabolism